Pathway figure: Signal pathways associated with lung adenocarcinoma
Paper: Identifying Cancer Driver Pathways Based on the Mouth Brooding Fish Algorithm. Wei Zhang, et al. Entropy (Basel). 2023 Jun;25(6). PMC10297136, F3
Possible Homo sapiens genes, matched automatically to the figure's text: NF1, EGFR, APC, STK11, TSC1, TSC2, MDM2, MTOR, TP53, ATM

Caption: Signal pathways associated with lung adenocarcinoma. The blue nodes are the eight driver genes in the signaling pathway identified under k = 10. Rectangular nodes indicate a specific biological function, and the line between nodes indicates the interaction between them: the arrow indicates an activation relationship between the two nodes; the “T” connector line indicates an inhibitory relationship between the two nodes
